Toll-like Receptor Cascades

Organism: Homo sapiens
Source: Reactome R-HSA-168898; GO: toll-like receptor signaling pathway (GO:0002224)

Part of: Innate Immune System
Contains the pathways:
- Toll Like Receptor 4 (TLR4) Cascade
- Regulation of TLR by endogenous ligand
- Toll Like Receptor 7/8 (TLR7/8) Cascade
- Toll Like Receptor 5 (TLR5) Cascade
- Toll Like Receptor 9 (TLR9) Cascade
- Toll Like Receptor 2 (TLR2) Cascade
- Trafficking and processing of endosomal TLR
- Toll Like Receptor 10 (TLR10) Cascade
- Toll Like Receptor 3 (TLR3) Cascade

In human, ten members of the Toll-like receptor (TLR) family (TLR1-TLR10) have been identified (TLR11 has been found in mouse, but not in human). All TLRs have a similar Toll/IL-1 receptor (TIR) domain in their cytoplasmic region and an Ig-like domain in the extracellular region, where each is enriched with a varying number of leucine-rich repeats (LRRs). Each TLR can recognize specific microbial pathogen components. The binding pathogenic component to TLR initializes signaling pathways that lead to induction of Interferon alpha/beta and inflammatory cytokines. There are two main signaling pathways. The first is a MyD88-dependent pathway that is common to all TLRs, except TLR3; the second is a TRIF(TICAM1)-dependent pathway that is peculiar to TLR3 and TLR4. TLR4-mediated signaling pathway via TRIF requires adapter molecule TRAM (TRIF-related adapter molecule or TICAM2). TRAM is thought to bridge between the activated TLR4 complex and TRIF.(Takeda & Akira 2004; Akira 2003; Takeda & Akira 2005; Kawai 2005; Heine & Ulmer 2005). This pathway is organized as trafficking and processing of TLR, various TLR cascades (TLR10,TLR3,TLR5,TLR7/8,TLR9,TLR4,TLR2) and their regulation.
References, PMID: 12893815, 14751757, 15950447, 15585605, 15976490

Members (sub-pathways included) (167): AGER, ALPK1, APOB, APP, ATF1, ATF2, BIRC2, BIRC3, BPI, BTK, BTRC, CASP8, CD14, CD180, CD36, CHUK, CNPY3, CREB1, CTSB, CTSK, CTSL, CTSS, CTSV, CUL1, DNM1, DNM2, DNM3, DUSP3, DUSP4, DUSP6, DUSP7, ECSIT, EEA1, ELK1, FADD, FBXW11, FGA, FGB, FGG, FOS, GSDMD, GSDME, HMGB1, HSP90B1, IKBIP, IKBKB, IKBKE, IKBKG, IRAK1, IRAK2, IRAK3, IRAK4, IRF3, IRF5, IRF7, ITGAM, ITGB2, JUN, LBP, LGMN, LRRC14, LY86, LY96, MAP2K1, MAP2K3, MAP2K4, MAP2K6, MAP2K7, MAP3K1, MAP3K7, MAP3K8, MAPK1, MAPK10, MAPK11, MAPK14, MAPK3, MAPK7, MAPK8, MAPK9, MAPKAPK2, MAPKAPK3, MEF2A, MEF2C, MYD88, N4BP1, NFKB1, NFKB2, NFKBIA, NFKBIB, NKIRAS1, NKIRAS2, NLRC5, NLRX1, NOD1, NOD2, OPTN, PELI1, PELI2, PELI3, PIK3C3, PIK3R4, PLCG2, PPP2CA, PPP2CB, PPP2R1A, PPP2R1B, PPP2R5D, PTPN11, PTPN4, RBSN, RELA, RIPK1, RIPK2, RIPK3, RPS27A, RPS6KA1, RPS6KA2, RPS6KA3, RPS6KA5, S100A1, S100A12, S100A8, S100A9, S100B, SAA1, SARM1, SIGIRR, SKP1, SLC15A4, SOCS1, TAB1, TAB2, TAB3, TANK, TASL, TBK1, TICAM1, TICAM2, TIFA, TIRAP, TLR1, TLR10, TLR2, TLR3, TLR4, TLR5, TLR6, TLR7, TLR8, TLR9, TNIP2, TP53, TRAF2, TRAF3, TRAF6, UBA52, UBB, UBC, UBE2D1, UBE2D2, UBE2D3, UBE2N, UBE2V1, UNC93B1, USP14, USP18, VRK3
Neisseria meningitidis MC58 genes: porB
Chlamydia trachomatis D/UW-3/CX genes: mip
Severe acute respiratory syndrome coronavirus 2 genes: N
Escherichia coli K-12 genes: fliC